Roles of SPT, CerS, and sphingomyelinase (SMase) in the metabolism of ceramides
Targeting Ceramide Synthesis to Reverse Insulin Resistance. Carsten Schmitz-Peiffer. Diabetes. 2010 Oct;59(10):2351-2353. PMC3279553, FIG. 1

Roles of SPT, CerS, and sphingomyelinase (SMase) in the metabolism of ceramides. De novo synthesis of ceramide is initiated by the condensation of serine with palmitoyl-CoA by SPT to generate the sphingoid backbone. A range of saturated and unsaturated fatty acids (acyl-CoA) can be subsequently incorporated by CerS (LASS) isoforms to form the ceramide sidechain. The salvage pathway, responsible for the cycling between ceramide and complex sphingolipids, also involves CerS activity and can also promote ceramide accumulation upon fatty acid oversupply. See references () and (24) for further details of sphingolipid metabolism. Inflammation can promote ceramide release from sphingomyelin through the activation of SMase by cytokines. Studies in intact cells and in vivo suggest that ceramide (and possibly also complex sphingolipids) can affect insulin action at least in part by inducing further stress signaling and mitochondrial dysfunction as well as by directly inhibiting insulin signal transduction.
